# mmu-miR-17-3p

Organism: Mus musculus
Source: miRTarBase
Content: experimentally tested microRNA to target interactions; genes are those of the organism named

Repressed targets with strong evidence (6):
- Pten (phosphatase and tensin homolog): Luciferase reporter assay, RNA-seq; PMID 32015501
- Pawr (pro-apoptotic WT1 regulator): qRT-PCR, Immunocytochemistry, Luciferase reporter assay, Western blot (site ACGCCTGTG_ATTCACTGCGTT); PMID 25472717
- Txnip (thioredoxin interacting protein): Immunoblot, Immunoprecipitaion, Luciferase reporter assay, qRT-PCR; PMID 26660634
- Hif1a (hypoxia inducible factor 1, alpha subunit): Luciferase reporter assay; PMID 25775553
- Cebpb (CCAAT/enhancer binding protein beta): Luciferase reporter assay, Western blotting, Immunohistochemistry (IHC), Immunofluorescence, qRT-PCR, Flow cytometry; PMID 31944217
- Vegfa (vascular endothelial growth factor A): Luciferase reporter assay; PMID 25775553
